Reaction: CTP + Ethanolamine phosphate <-> Diphosphate + CDPethanolamine (SABIO-RK)

Ricinus communis: ethanolamine-phosphate cytidylyltransferase (EC 2.7.7.14), B9S1W1. Source: Phosphatidylethanolamine synthesis by castor bean endosperm. Intracellular distribution and characteristics of CTP:ethanolaminephosphate cytidylyltransferase (PMID 1657910).
  CTP + Ethanolamine phosphate => CDPethanolamine + Diphosphate; tissue endosperm; cofactor Mg2+; rate law Michaelis-Menten; pH 6.5, 30 °C; Km(Ethanolamine phosphate) 0.000143 M, concentration(Ethanolamine phosphate) 0 to 0.0001 M, Vmax 5e-08 mol s^-1 g^-1, concentration(CTP) 0.002 M, concentration(Mg2+) 0.004 M
  Ethanolamine phosphate + CTP => Diphosphate + CDPethanolamine; tissue endosperm; cofactor Mg2+; rate law Michaelis-Menten; pH 6.5, 30 °C; concentration(CTP) 0 to 0.0018 M, Km(CTP) 0.000125 M, concentration(Mg2+) 0.008 M, Vmax 5e-08 mol s^-1 g^-1, concentration(Ethanolamine phosphate) 3.12e-06 M
  CTP + Ethanolamine phosphate => CDPethanolamine + Diphosphate; tissue endosperm; cofactor Mg2+; rate law Michaelis-Menten; pH 6.5, 30 °C; concentration(Ethanolamine phosphate) 0 to 0.0001 M, Km(Ethanolamine phosphate) 8.3e-05 M, concentration(Mg2+) 0.004 M, Vmax 7.067e-09 mol s^-1 g^-1, concentration(CTP) 0.002 M
  Ethanolamine phosphate + CTP => Diphosphate + CDPethanolamine; tissue endosperm; cofactor Mg2+; rate law Michaelis-Menten; pH 6.5, 30 °C; concentration(Ethanolamine phosphate) 3.12e-06 M, Vmax 7.067e-09 mol s^-1 g^-1, Km(CTP) 0.000101 M, concentration(Mg2+) 0.008 M, concentration(CTP) 0 to 0.0018 M